kanamycin X (cpd24541) in ModelSEED biochemistry

formula C18H38N3O12, charge 3, mass 485.0; SMILES [NH3+][C@@H]1[C@@H](O)[C@@H](O[C@@H]2[C@@H](O)[C@H](O[C@H]3O[C@H](CO)[C@@H](O)[C@H](O)[C@H]3O)[C@@H]([NH3+])C[C@H]2[NH3+])O[C@H](CO)[C@H]1O; InChIKey OHNBRQGGOHMIAP-NOAMYHISSA-Q

Synonyms: (1S,2R,3R,4S,6R)-4,6-diazaniumyl-3-(alpha-D-glucopyranosyloxy)-2-hydroxycyclohexyl 3-azaniumyl-3-deoxy-alpha-D-glucopyranoside; kanamycin X trication

KEGG C20614; MetaCyc CPD-4824; ChEBI 72756

Formed in:
- H2O [inside] + ATP [inside] + kanamycin X [inside] => ADP [inside] + Phosphate [inside] + H+ [inside] + kanamycin X [outside] (rxn18853, EC 3.6.3.44)
- UDP-kanosamine + 2'-deamino-2'-hydroxyparomamine <=> UDP + H+ + kanamycin X (rxn23403, EC 2.4.1.-, 2.4.1.301)